Category: Integrin (Integrin)
Organism: Homo sapiens
Source: TCDB, family

Members (9):
- COCH, ITGA1, ITGA11, ITGA5, ITGA6, ITGA7, ITGAL, ITGAV, ITGB1BP1